Automatic matches of the figure's words to Homo sapiens gene names (unchecked): NLRP3, SLC26A3, SLC26A6, ANO1, CFTR, C3, MT-CO2, TNF
Automatic matches of the figure's words to Mus musculus gene names (unchecked): Nlrp3, Slc26a3, Slc26a6, Ano1, Cftr, C3, mt-Co2, Tnf

Caption: Suggested mechanism of inflammatory response in the C3R downstream pathway during C3 deficiency. In this scheme, the deficiency of C3 is thought to activate the iNOS-mediated COX-2 induction pathway, MAPK signaling pathway, ASC-inflammasome pathway, and NF-κB signaling pathway. Finally, activated NF-κB translocates into the nucleus, and induces the upregulation of inflammatory cytokines as well as the downregulation of tight junction channels and ion channels in the mid colon.
Paper: Promotion of the inflammatory response in mid colon of complement component 3 knockout mice. Yun Ju Choi, et al. Sci Rep. 2022;12:1700. PMC8807838, F9
Pathway figure: Promotion of the inflammatory response in mid colon of complement component 3 knockout mice
